Photosynthetic pathway in the light reaction and Calvin cycle
Downstream components of the calmodulin signaling pathway in the rice salt stress response revealed by transcriptome profiling and target identification. Worawat Yuenyong, et al. BMC Plant Biol. 2018;18:335. PMC6282272, F6

Photosynthetic pathway showing the expression level and role(s) of the genes in the light reaction (a) and Calvin cycle. b The left box shows the log2-fold change in comparisons of WT and transgenic plants under normal conditions, and the right box represents the log2-fold change under salt stress conditions
